Kinetic measurements of one enzymatic reaction
Also curated for: Escherichia coli EC 2.1.1.144 trans-aconitate 2-methyltransferase (PMID 11695919); Saccharomyces cerevisiae EC 2.1.1.145 trans-aconitate 3-methyltransferase (PMID 11695919).

Reaction: S-Adenosyl-L-methionine + Tricarballylate <-> Unknown + S-Adenosyl-L-homocysteine (SABIO-RK)
MetaNetX Reaction: MNXR172913